Target: integrin α4β1
Class: catalytic receptor
Family: Integrins
Subunits: integrin, alpha 4 subunit (antigen CD49D, alpha 4 subunit of VLA-4 receptor)|integrin, beta 1 subunit (fibronectin receptor, beta polypeptide, antigen CD29 includes MDF2, MSK12)

Ligands:
- Approved drug: natalizumab (antibody, inhibition; human; PMID 15293871)
- BOP (antagonist; pKd 11.3; human; PMID 12033947)
- BIO1211 (inhibitor, inhibition; pIC50 8.3-9.0; human; PMID 10072689)
- TCS2314 (inhibitor, inhibition; human)
- carotegrast (inhibitor, inhibition; pIC50 7.2; human)
- firategrast (inhibitor, inhibition; human; PMID 23419064)
- valategrast (inhibitor, inhibition; human; PMID 15545307)
- zaurategrast (inhibitor, inhibition; human; PMID 23472197)